MNXR156421: EX C01601

Reaction: nonanoate (MNXM12480) [side 1] = nonanoate (MNXM12480) [side 2]
Mass and charge balanced. Transport between compartments.
Compounds:
- nonanoate (MNXM12480; chebi:32361), C9H17O2, charge -1, SMILES CCCCCCCCC(=O)[O-]

The same reaction in each source database:
- BiGG EX_C01601_e (EX C01601): Nonanoate [model boundary] = Nonanoate [extracellular]
- BiGG EX_nona_e (Nonanoate exchange): Nonanoate C9H17O2 [model boundary] = Nonanoate C9H17O2 [extracellular]
- BiGG HMR_0176 (HMR 0176): Nonanoate [cytosol] = Nonanoate [extracellular]
- BiGG NONAtexi (Nonanoate transport via diffusion extracellular to periplasm): Nonanoate C9H17O2 [periplasm] = Nonanoate C9H17O2 [extracellular]
- VMH HMR_0176: nonanoate [extracellular] => nonanoate [cytosol]
